Pathway: biotin biosynthesis
Organism: Burkholderia lata (strain ATCC 17760 / DSM 23089 / LMG 22485 / NCIMB 9086 / R18194 / 383)

Class: Cofactor biosynthesis

Member: 8-amino-7-oxononanoate synthase, gene bioF (Bcep18194_A6276), UniProt Q39CE6, EC 2.3.1.47
  6-carboxyhexanoyl-[ACP] + L-alanine + H(+) = (8S)-8-amino-7-oxononanoate + holo-[ACP] + CO2 [RHEA:42288]
  Cofactors: pyridoxal 5'-phosphate
  Evidence for the pathway: by sequence model

Sub-pathway: biotin from 7,8-diaminononanoate
Step 1 of 2: ATP-dependent dethiobiotin synthetase BioD, gene bioD (Bcep18194_A6277), UniProt Q39CE5, EC 6.3.3.3
  (7R,8S)-7,8-diammoniononanoate + CO2 + ATP = (4R,5S)-dethiobiotin + ADP + phosphate + 3 H(+) [RHEA:15805]
  Cofactors: Mg(2+)
  Location: Cytoplasm
  Evidence for the pathway: by sequence model
Step 2 of 2: Biotin synthase, gene bioB (Bcep18194_A6278), UniProt Q39CE4, EC 2.8.1.6
  (4R,5S)-dethiobiotin + (sulfur carrier)-SH + 2 reduced [2Fe-2S]-[ferredoxin] + 2 S-adenosyl-L-methionine = (sulfur carrier)-H + biotin + 2 5'-deoxyadenosine + 2 L-methionine + 2 oxidized [2Fe-2S]-[ferredoxin] [RHEA:22060]
  Cofactors: [4Fe-4S] cluster, [2Fe-2S] cluster
  Evidence for the pathway: by sequence model
